1,2,3,7,8-Pentachlorodibenzofuran
KEGG compound C18105
Also called: 1,2,3,7,8-PeCDF; PCDF 94

Properties
- Formula: C12H3Cl5O
- Exact mass: 337.8627
- Mol weight: 340.4166

Pathways
- Dioxin degradation (map00621)

Classification
- Endocrine disrupting compounds > Dioxins and dioxin-like compounds > PCDFs

Cross-references
- CAS: 57117-41-6
- PubChem: 96024322
- ChEBI: 81507
- NIKKAJI: J364.336K
